Phosphoenolpyruvate
organism not stated, Comparative Toxicogenomics Database, MeSH D010728

Interactions in context:
- GCG protein affects the abundance of Phosphoenolpyruvate (PMID 747652)
- PCK2 protein results in increased chemical synthesis of Phosphoenolpyruvate (PMID 16819824)
